Organism: Homo sapiens
EC: 1.1.1.37; 1.1.1.96

## Reactions catalysed
L-Malic acid + NAD <=> Oxalacetic acid + NADH + Hydrogen Ion

Enzyme or complex: Malate dehydrogenase, cytoplasmic (MDH1, UniProt P40925)